Pnkd (MGI:MGI:1930773)
Organism: Mus musculus
Type: Gene Ontology causal activity model

Annotated activities:
- Pnkd acts causally upstream of or within neuromuscular process controlling posture [PMID 22214848]
- Pnkd acts causally upstream of or within negative regulation of neurotransmitter secretion [PMID 25730884]
- Pnkd acts causally upstream of or within regulation of synaptic transmission, dopaminergic [PMID 22214848]
- Pnkd acts causally upstream of or within regulation of dopamine metabolic process [PMID 22214848]
- Pnkd has protein binding; input Rims1 [PMID 25730884]
- Pnkd has protein binding; input Rims2 [PMID 25730884]
Other statements:
- Pnkd (located in membrane) [PMID 22214848]
- Pnkd (located in mitochondrion) [PMID 18614015]